Text mining of the figure suggests these Homo sapiens genes: MAK, HADH, ERF

Caption: Expression profiles of DEGs in the oxidative phosphorylation pathway (A) and partial plant hormone signal transduction pathway (B). Red color denoted genes with high expression level, while blue color denoted genes with low expression level. The relative expression levels of DEGs were calculated using log2 ratio.
Paper: Transcriptomic and metabolic analyses reveal the potential mechanism of increasing steroidal alkaloids in Fritillaria hupehensis through intercropping with Magnolia officinalis . Yuanyuan Duan, et al. Front Plant Sci. 2022;13:997868. PMC9585282, F5
Pathway figure: Transcriptomic and metabolic analyses reveal the potential mechanism of increasing steroidal alkaloids in Fritillaria hupehensis through intercropping with Magnolia officinalis
